The arms race of silkworm and baculovirus
Advances in the Arms Race Between Silkworm and Baculovirus. Liang Jiang, et al. Front Immunol. 2021;12:628151. PMC7900435, F2

Model of the arms race of silkworm and baculovirus. Silkworms have several antiviral immune responses which they use against baculovirus infections. These include global protein synthesis shutdown, rRNA degradation, inactivation by gut juice antiviral proteins, host gene-encoded resistance, NF-κB antiviral pathway, apoptosis, melanization, and RNAi-based antiviral response. The prophenoloxidase (PPO) activation cascade causes melanization to block baculovirus infection, which is negatively regulated by serpins. RNAi antiviral defense of insects includes the major mechanism of the siRNA pathway and the minor contribution of the miRNA pathway. The silkworm-encoded miRNA bmo-miR-2819 and bmo-miRNA-390 inhibit BmNPV proliferation by downregulating viral genes. As a confrontation, baculovirus have developed several strategies to escape host immunity and promote their own replication and proliferation, including inhibition of antiviral apoptosis, melanization, RNAi and regulation of the cell cycle. For example, Bombyx mori nucleopolyhedrovirus (BmNPV) induces Bmserpin2 to inhibit host melanization. Meanwhile, Autographa californica multiple nucleopolyhedrovirus (AcMNPV) p35 inhibits siRNA pathway. Additionally, baculoviruses exploit the miRNA pathway to encode their own miRNAs (such as BmNPV-miR-1 and BmNPV-miR-3) for viral propagation.

Automatic matches of the figure's words to Homo sapiens gene names (unchecked): PPOX, NFKB1, NFKB2, REL, RELA, RELB
